Organisms with evidence: not recorded in this copy
Source: MetaCyc

Reactions in order:
1. UDP-α-D-glucose + 4-coumarate => 1-O-(4-coumaroyl)-β-D-glucose + UDP (EC 2.4.1.-)
   no enzyme is linked to this step in the database
2. 1-O-(4-coumaroyl)-β-D-glucose + meso-tartrate => trans-coutarate + D-glucopyranose (EC 2.3.1.-)
   enzyme: meso-tartrate p-coumaroyltransferase, gene not recorded
3. trans-coutarate + acetyl-CoA => 2-O-acetyl-3-O-trans-coutarate + coenzyme A (EC 2.3.1.-)
   enzyme: trans-coutarate acetyltransferase, gene not recorded

This is the pathway 2-O-acetyl-3-O-trans-coutarate biosynthesis

Identifier: PWY-7460
Pathway class: Cinnamate Biosynthesis
Expected taxonomic range: Magnoliopsida
Expected taxonomic range: Magnoliopsida
